Protein FimF (fimF, b4318, UniProt P08189)

Organism: Escherichia coli K-12 MG1655
General function: cell adhesion
Specific function: Involved in regulation of length and mediation of adhesion of type 1 fimbriae (but not necessary for the production of fimbriae). Involved in the integration of FimH in the fimbriae.

Gene Ontology
Function: cell adhesion; pilus